Relations of Homo sapiens CROCCP2 in Comparative Toxicogenomics Database, through Pathway Commons

CROCCP2 is affected by (+)-catechin [PMID 24763279]; Delta(9)-tetrahydrocannabinol [PMID 32272438]; Lactic Acid [PMID 30851411]; N,N-diethyl-m-toluamide [PMID 28991164]; aflatoxin B1 [PMID 27153756]; aristolochic acid A [PMID 33212167]; cobalt dichloride [PMID 19376846]; copper(II) sulfate [PMID 19549813]; ethyl methanesulfonate [PMID 23649840]; fipronil [PMID 28991164]; formaldehyde [PMID 20655997]; methyl methanesulfonate [PMID 23649840]; paracetamol [PMID 21420995]; valproic acid [PMID 23179753, 29154799].